NFKB-Induced IL-6 Ensures STAT3 Activation and Tumor Aggressiveness in Glioblastoma
NF-κB-Induced IL-6 Ensures STAT3 Activation and Tumor Aggressiveness in Glioblastoma. Braden C. McFarland, et al. PLoS One. 2013;8(11):e78728. PMC3823708, F9

NF-κB and STAT3 are competent to ensure activation of themselves and each other, either in an autocrine and/or paracrine manner. Upon stimulation with TNF-α, the NF-κB pathway becomes activated, as shown by the phosphorylation and nuclear translocation of NF-κB p65 and transcription of NF-κB genes, including IL-6 and LIF. Newly synthesized IL-6 is secreted by the cells, and binds in an autocrine or paracrine manner to the IL-6 receptor. This leads to activation of the IL-6R/gp130 complex and the intracellular kinases JAK1/2. STAT3 proteins then become phosphorylated by JAK1/2, dimerize, enter the nucleus and begin the transcription of STAT3 driven genes such as SOCS3 and cIAP2.

Candidate Homo sapiens genes, from OCR of the figure and alias matching: JAK2, JAK1, SOCS3, LIF, STAT3
